CRPB-all-trans-Retinol (cpd26664) in ModelSEED biochemistry

formula C20H30OR, charge 0; SMILES *~OC/C=C(C)/C=C/C=C(C)/C=C/C1=C(C)CCCC1(C)C

Synonyms: an all-trans retinol-[cellular-retinol-binding-protein]

MetaCyc CRPB-all-trans-Retinol

Formed in:
- Retinol + Cellular-Retinol-Binding-Proteins <=> CRPB-all-trans-Retinol (rxn22990)
Consumed in:
- Lecithin + CRPB-all-trans-Retinol <=> 2-Acylglycero-Phosphocholines + All-trans-Retinyl-Esters + Cellular-Retinol-Binding-Proteins (rxn17456, EC 2.3.1.135)
- H2O + NAD + CRPB-all-trans-Retinol <=> NADH + 4 H+ + Tretin M (rxn20773, EC 1.17.3.-)
- NAD + CRPB-all-trans-Retinol <=> NADH + H+ + CRPB-all-trans-Retinal (rxn23017, EC 1.1.1.105)